Arachidonate 5-lipoxygenase (gene ALOX5, UniProt P09917, HMDBP00972, locus 10q11.2); also called 5-LO, 5-lipoxygenase

Organism: Homo sapiens
EC: 1.13.11.-, 1.13.11.34
Location: Cytoplasm; Peripheral membrane protein; Nucleus matrix; Nucleus membrane
General function: Involved in metal ion binding
Specific function: Catalyzes the first step in leukotriene biosynthesis, and thereby plays a role in inflammatory processes.
Domains: PLAT (PF01477), Lipoxygenase (PF00305)

Reactions
Arachidonic acid + Oxygen = leukotriene A(4) + Water (experimental data)
Arachidonic acid + Oxygen = 5(S)-Hydroperoxyeicosatetraenoic acid (experimental data; R01595)
reaction R03058 (experimental data)
reaction R08527 (experimental data)

Associated metabolites
5-HPETE; 9(S)-HPODE; Calcium; Fe2+; Linoleic acid; Arachidonic acid; 5(S)-Hydroperoxyeicosatetraenoic acid; Leukotriene A4; Oxygen; Caffeic acid; Water; alpha-Tocopherol (PMID 16531984); Masoprocol (PMID 11277534, 11318430, 15098224, 15379894, 15694390, 11752352); Aminosalicylic Acid (PMID 2882965, 6428914, 6131674); Mesalazine (PMID 2882965, 6428914, 6131674); Montelukast (PMID 15474500); 4'-Hydroxydiclofenac (PMID 12932896, 12826271, 15525540); Diethylcarbamazine (PMID 3004501, 8606397, 1886988, 10518442, 1400062, 11752352); Hydroxyzileuton (PMID 10322101, 10377029, 10694244, 11529688, 11561080, 11752352, 20436887, 19645854, 17394438, 8058773, 8826571); Sulfasalazine (PMID 2882965, 6428914, 6131674); Meclofenamic acid (PMID 1539679, 3020588); Balsalazide (PMID 19743890, 1359745); Minocycline (PMID 15371729, 16574083, 17506934); Leflunomide (PMID 11752352); Hyperforin (PMID 11752352)

Pathways
Acetaminophen  Action Pathway (SMP00710); Acetylsalicylic Acid Action Pathway (SMP00083); Antipyrine Action Pathway (SMP00692); Antrafenine Action Pathway (SMP00693); Arachidonic Acid Metabolism (SMP00075); Arachidonic acid metabolism (map00590); Bromfenac Action Pathway (SMP00102); Carprofen Action Pathway (SMP00694); Celecoxib Action Pathway (SMP00096); Diclofenac Action Pathway (SMP00093); Diflunisal Action Pathway (SMP00289); Etodolac Action Pathway (SMP00084); Etoricoxib Action Pathway (SMP00695); Fenoprofen Action Pathway (SMP00696); Flurbiprofen Action Pathway (SMP00697); Ibuprofen Action Pathway (SMP00086); Indomethacin Action Pathway (SMP00104); Ketoprofen Action Pathway (SMP00085); Ketorolac Action Pathway (SMP00098); leukotriene A4 biosynthesis; Leukotriene C4 Synthesis Deficiency (SMP00353); Lornoxicam Action Pathway (SMP00700); Lumiracoxib Action Pathway (SMP00699); Magnesium salicylate Action Pathway (SMP00698); Mefenamic Acid Action Pathway (SMP00109); Meloxicam Action Pathway (SMP00106); Nabumetone Action Pathway (SMP00114); Naproxen Action Pathway (SMP00120); Nepafenac Action Pathway (SMP00702); Oxaprozin Action Pathway (SMP00113); Phenylbutazone Action Pathway (SMP00701); Piroxicam Action Pathway (SMP00077); Rofecoxib Action Pathway (SMP00087); Salicylate-sodium Action Pathway (SMP00708); Salicylic Acid Action Pathway (SMP00709); Salsalate Action Pathway (SMP00707); Serotonergic synapse (map04726); Sulindac Action Pathway (SMP00094); Suprofen Action Pathway (SMP00101); Tenoxicam Action Pathway (SMP00706); Tiaprofenic Acid Action Pathway (SMP00705); Tolmetin Action Pathway (SMP00704); Toxoplasmosis (map05145); Trisalicylate-choline Action Pathway (SMP00703); Valdecoxib Action Pathway (SMP00116)

Gene Ontology
Biological process: response to nutrient; acute inflammatory response; response to hyperoxia; positive regulation of vasoconstriction; arachidonic acid metabolic process; leukotriene production involved in inflammatory response; leukotriene biosynthetic process; lipoxygenase pathway; sensory perception of pain
Cellular component: dendrite; cytosol; sarcolemma; nuclear membrane; nuclear matrix; nuclear envelope lumen
Function: transition metal ion binding; cation binding; oxidoreductase activity; metal ion binding; binding; iron ion binding; lipoxygenase activity; oxidoreductase activity, acting on single donors with incorporation of molecular oxygen; ion binding; oxidoreductase activity, acting on single donors with incorporation of molecular oxygen, incorporation of two atoms of oxygen; catalytic activity
Molecular function: arachidonate 5-lipoxygenase activity; lipoxygenase activity; iron ion binding
Process: metabolic process; fatty acid metabolic process; cellular metabolic process; organic acid metabolic process; oxoacid metabolic process; carboxylic acid metabolic process; monocarboxylic acid metabolic process; unsaturated fatty acid metabolic process; oxidation reduction; leukotriene metabolic process; icosanoid metabolic process

References
PMID 15489334, PMID 15164054, PMID 19233132, PMID 3422434, PMID 2829172, PMID 2526519, PMID 2565035, PMID 2251250, PMID 3118366, PMID 1939225, PMID 1540191, PMID 8245774, PMID 11844797, PMID 15280375, PMID 16275640, PMID 18978352, PMID 15308583